# COQ3, hexaprenyldihydroxybenzoate methyltransferase (Saccharomyces cerevisiae S288c)

Lipid-related gene in the LIPID MAPS Proteome Database (LMP006903). Gene ID 854057. UniProt P27680.

Synonyms: -
Alternate names: hexaprenyldihydroxybenzoate methyltransferase
EC Number: 2.1.1.114
Catalytic Activity: S-adenosyl-L-methionine + 2-hexaprenyl-3- methyl-5-hydroxy-6-methoxy-1,4-benzoquinol = S-adenosyl-L- homocysteine + ubiquinol. {ECO:0000269 PubMed:10419476}.
Catalytic Activity: S-adenosyl-L-methionine + 3,4-dihydroxy-5-all- trans-polyprenylbenzoate = S-adenosyl-L-homocysteine + 3-methoxy- 4-hydroxy-5-all-trans-polyprenylbenzoate. {ECO:0000269 PubMed:10419476}.
Catalytic Activity: S-adenosyl-L-methionine + 3-(all-trans- polyprenyl)benzene-1,2-diol = S-adenosyl-L-homocysteine + 2- methoxy-6-(all-trans-polyprenyl)phenol. {ECO:0000269 PubMed:10419476}.
Catalytic Activity: S-adenosyl-L-methionine + 3- demethylubiquinone-n = S-adenosyl-L-homocysteine + ubiquinone-n. {ECO:0000269 PubMed:10419476}.
Enzyme Regulation: Regulated in response to catabolite repression.
Function: Non-specific O-methyltransferase that catalyzes the 2 O- methylation steps in the ubiquinone biosynthetic pathway. {ECO:0000269 PubMed:10419476}.
Pathway: Cofactor biosynthesis; ubiquinone biosynthesis.
Similarity: Belongs to the methyltransferase superfamily. UbiG/COQ3 family. {ECO:0000305}.
Subcellular Location: Mitochondrion inner membrane {ECO:0000269 PubMed:10419476, ECO:0000269 PubMed:14562095, ECO:0000269 PubMed:14576278}; Peripheral membrane protein {ECO:0000269 PubMed:10419476, ECO:0000269 PubMed:14562095, ECO:0000269 PubMed:14576278}; Matrix side {ECO:0000269 PubMed:10419476, ECO:0000269 PubMed:14562095, ECO:0000269 PubMed:14576278}.
Subunit: Interacts with COQ4. {ECO:0000269 PubMed:15792955}.
KEGG pathways: Ubiquinone and other terpenoid-quinone biosynthesis
BioCyc pathways: ubiquinol-6 biosynthesis from 4-aminobenzoate
GO function: 2-polyprenyl-6-methoxy-1,4-benzoquinone methyltransferase activity (IEA); 3-demethylubiquinone-6 3-O-methyltransferase activity (IMP); 3-demethylubiquinone-9 3-O-methyltransferase activity (IEA); hexaprenyldihydroxybenzoate methyltransferase activity (IMP)
GO process: ubiquinone biosynthetic process (IDA)
GO component: extrinsic component of membrane (IDA); mitochondrial inner membrane (IDA); mitochondrion (IDA)
Domains: S-adenosyl-L-methionine-dependent methyltransferase; Ubiquinone biosynthesis O-methyltransferase